4-amino-5-(4-methylphenyl)-7-(tert-butyl)pyrazolo(3,4-d)pyrimidine
Oryctolagus cuniculus, Comparative Toxicogenomics Database, MeSH C108123

Interactions in context:
- 4-amino-5-(4-methylphenyl)-7-(tert-butyl)pyrazolo(3,4-d)pyrimidine inhibits the reaction [tert-Butylhydroperoxide results in increased phosphorylation of EGFR protein] (PMID 17116659)
- 4-amino-5-(4-methylphenyl)-7-(tert-butyl)pyrazolo(3,4-d)pyrimidine inhibits the reaction [Oxygen deficiency results in increased expression of HIF1A protein] (PMID 15913578)
- 4-amino-5-(4-methylphenyl)-7-(tert-butyl)pyrazolo(3,4-d)pyrimidine inhibits the reaction [tert-Butylhydroperoxide results in increased phosphorylation of MAPK14 protein] (PMID 17116659)
- 4-amino-5-(4-methylphenyl)-7-(tert-butyl)pyrazolo(3,4-d)pyrimidine inhibits the reaction [tert-Butylhydroperoxide results in increased expression of PPARGC1A protein] (PMID 17116659)
- 4-amino-5-(4-methylphenyl)-7-(tert-butyl)pyrazolo(3,4-d)pyrimidine inhibits the reaction [Oxygen deficiency results in increased expression of SERPINE1 mRNA] (PMID 15913578)
- 4-amino-5-(4-methylphenyl)-7-(tert-butyl)pyrazolo(3,4-d)pyrimidine inhibits the reaction [Oxygen deficiency results in increased phosphorylation of SRC protein] (PMID 15913578)
- 4-amino-5-(4-methylphenyl)-7-(tert-butyl)pyrazolo(3,4-d)pyrimidine inhibits the reaction [tert-Butylhydroperoxide results in increased phosphorylation of SRC protein] (PMID 17116659)
